irf1b (ZFIN:ZDB-GENE-041114-13)
GO-CAM causal activity model. Organism: Danio rerio.

Annotated activities:
- irf1b acts causally upstream of or within regulation of defense response to virus [PMID 25535281]
- irf1b acts causally upstream of or within response to virus [PMID 27496972]
- irf1b has protein binding; input myd88 [PMID 27496972]
- irf1b has transcription cis-regulatory region binding [PMID 27496972]
Other statements:
- irf1b (located in nucleus) [PMID 25535281]